Organism: Thermosynechococcus vestitus (strain NIES-2133 / IAM M-273 / BP-1)

Member: tRNA (guanine-N(7)-)-methyltransferase, gene trmB (tll1983), UniProt Q8DHH6, EC 2.1.1.33
  guanosine(46) in tRNA + S-adenosyl-L-methionine = N(7)-methylguanosine(46) in tRNA + S-adenosyl-L-homocysteine [RHEA:42708]
  Function: Catalyzes the formation of N(7)-methylguanine at position 46 (m7G46) in tRNA.
  Evidence for the pathway: by sequence model

Pathway: N(7)-methylguanine-tRNA biosynthesis (trna modification) in Thermosynechococcus vestitus (strain NIES-2133 / IAM M-273 / BP-1).
